Receptor: HLA-DQA1
Organism: Mus musculus

Ligands in cell-cell communication lists:
1. Hcrt (Hypocretin neuropeptide precursor): listed by Yuzwa 2016